Curated chemical-gene interactions, Comparative Toxicogenomics Database
Organism: Rattus norvegicus

The compound results in decreased expression of mRNA:
- Il1b (PMID 15867298)

Compound: Glycopeptides (MeSH D006020)
